CFL2: innate immunity interactions
Curated in InnateDB. Organism: Homo sapiens.

CFL2 interacts with ACTB (physical association). pull down, T cell, embryonic kidney cell line, PMID 16189514; affinity chromatography technology, PMID 16189514; two hybrid, PMID 21516116; two hybrid, PMID 25416956
CFL2 interacts with ACTG1 (physical association). pull down, T cell, embryonic kidney cell line, PMID 16189514; affinity chromatography technology, PMID 16189514; two hybrid, PMID 25416956
CFL2 interacts with IL7R (physical association). anti bait coimmunoprecipitation, CD4-positive helper T cell, PMID 20167604